Reactions and enzymes of one metabolic pathway
- L-xylulose reductase (EC 1.1.1.10) [Homo sapiens DCXR; Mus musculus Dcxr]; D-arabinitol 4-dehydrogenase (EC 1.1.1.11); L-iditol 2-dehydrogenase (EC 1.1.1.14) [Homo sapiens SORD; Mus musculus Sord; Bacillus subtilis subsp. subtilis str. 168 gutB]; D-arabinitol dehydrogenase (NADP+) (EC 1.1.1.287); ribitol 2-dehydrogenase (EC 1.1.1.56) [Homo sapiens SORD; Arabidopsis thaliana SDH]; mannitol 2-dehydrogenase (EC 1.1.1.67) [Saccharomyces cerevisiae S288C DSF1, MAN2]: D-arabinitol + NAD+ = D-xylulose + NADH + H+
   note: natural substrates
   ids: KEGG R05604; MetaCyc D-ARABINITOL-4-DEHYDROGENASE-RXN; BRENDA BR29175
- ribulokinase (EC 2.7.1.16) [Escherichia coli K-12 araB; Bacillus subtilis subsp. subtilis str. 168 araB]; xylulokinase (EC 2.7.1.17) [Homo sapiens XYLB; Mus musculus Xylb; Saccharomyces cerevisiae S288C XKS1; Escherichia coli K-12 xylB; Arabidopsis thaliana XK2; Bacillus subtilis subsp. subtilis str. 168 xylB]: ATP + D-xylulose = ADP + D-xylulose 5-phosphate
   note: natural substrates
   ids: KEGG R01639; MetaCyc XYLULOKIN-RXN; SABIO-RK 1779; BRENDA BR48062
Gene names in square brackets are Swiss-Prot proteins with that EC number.

Pathway: D-arabinitol degradation I (MetaCyc pathway; reactions matched in BKMS-react)